Reaction: diphosphate + an [RNA]-3'-ribonucleoside-2',3'-cyclophosphate + AMP = ATP + an [RNA]-3'-ribonucleoside-3'-phosphate
Mass and charge balanced.
Compounds:
- diphosphate (MNXM11; chebi:33019), HO7P2, charge -3, SMILES [H]OP(=O)([O-])OP(=O)([O-])[O-]
- an [RNA]-3'-ribonucleoside-2',3'-cyclophosphate (MNXM727720; metacycM:Cyclic-Phosphate-Terminated-RNAs), C5H6O9P2*2, charge -2, SMILES [*]OP(=O)([O-])OC[C@H]1O[C@@H]([*])[C@@H]2OP(=O)([O-])O[C@@H]21
- AMP (MNXM728294; chebi:456215), C10H12N5O7P, charge -2, SMILES NC1=NC=NC2=C1N=CN2[C@@H]1O[C@H](COP(=O)([O-])[O-])[C@@H](O)[C@H]1O
- ATP (MNXM3; chebi:30616), C10H12N5O13P3, charge -4, SMILES NC1=NC=NC2=C1N=CN2[C@@H]1O[C@H](COP(=O)([O-])OP(=O)([O-])OP(=O)([O-])[O-])[C@@H](O)[C@H]1O
- an [RNA]-3'-ribonucleoside-3'-phosphate (MNXM728800; metacycM:3-Prime-Phosphate-Terminated-RNAs), C5H7O10P2*2, charge -3, SMILES [*]OP(=O)([O-])OC[C@H]1O[C@@H]([*])[C@H](O)[C@@H]1OP(=O)([O-])[O-]

The same reaction in each source database:
- MetaCyc: an [RNA]-3'-ribonucleoside-3'-phosphate + ATP => an [RNA]-3'-ribonucleoside-2',3'-cyclophosphate + diphosphate + AMP

Names: RNA 3'-terminal-phosphate cyclase (ATP)
EC numbers: 6.5.1.4 (RNA 3'-terminal-phosphate cyclase (ATP))
Source identifiers: MetaCyc RNA-3-PHOSPHATE-CYCLASE-RXN
MetaNetX MNXR116260
